Ponatinib hydrochloride (JAN/USAN)
KEGG drug D09951
Also called: Iclusig (TN)

## Properties
  Formula: C29H27F3N6O. HCl
  Exact mass: 568.1965
  Mol weight: 569.02

## Efficacy
  Antineoplastic, Tyrosine kinase inhibitor

## Diseases
  Chronic myeloid leukemia
  Chronic myeloid leukemia (Philadelphia chromosome positive)
  Chronic myeloid leukemia (T315I positive)
  Acute lymphoblastic leukemia (T315I positive, Philadelphia chromosome positive)

## Targets
  BCR-ABL [HSA_VAR:25v1]

## Pathways of the targets
  Pathways in cancer (hsa05200)
  Chronic myeloid leukemia (hsa05220)

## Networks
  Chronic myeloid leukemia (nt06276)

## Metabolism
  Enzyme: CYP3A

## Class
  Antineoplastic
  DG01918  Tyrosine kinase inhibitor
  DG03161  BCR-ABL inhibitor
  Metabolizing enzyme substrate
  DG01633  CYP3A/CYP3A4 substrate

## Classification
  Anatomical Therapeutic Chemical (ATC) classification > L ANTINEOPLASTIC AND IMMUNOMODULATING AGENTS > L01 ANTINEOPLASTIC AGENTS > L01E PROTEIN KINASE INHIBITORS > L01EA BCR-ABL tyrosine kinase inhibitors > L01EA05 Ponatinib
  USP drug classification > Antineoplastics > Molecular Target Inhibitors > Multitargeted Kinase Inhibitors, BCR-ABL > Ponatinib
  Therapeutic category of drugs in Japan > 4  Agents affecting cellular function > 42  Antineoplastics > 429  Miscellaneous > 4291  Other Antitumors
  Drug groups > Antineoplastic > DG01918  Tyrosine kinase inhibitor > DG03161  BCR-ABL inhibitor > DG00722  Ponatinib
  Drug groups > Metabolizing enzyme substrate > DG01633  CYP3A/CYP3A4 substrate > DG00722  Ponatinib
  Target-based classification of drugs > Protein kinases > Non-receptor tyrosine kinases > ABL family > BCR-ABL [HSA_VAR:25v1]
  New drug approvals in the USA [br08319.html] > New molecular entities and new therapeutic biological products
  New drug approvals in Europe [br08329.html] > European public assessment reports (EPAR) authorised medicine
  New drug approvals in Japan [br08318.html] > Drugs with new active ingredients
  New drug approvals in the USA, Europe and Japan [br08328.html] > Approval dates by FDA, EMA and PMDA
  Drug metabolizing enzymes and transporters [br08309.html] > Drug metabolizing enzymes
  Pharmacogenomic biomarkers [br08341.html] > Somatic variations in targeted cancer therapies

## Comment
  Therapeutic category: 4291
  ATC code: L01EA05
  Chemical structure group: DG00722
  Product (DG00722): D09951<JP/US>

## Cross-references
  CAS: 1114544-31-8
  PubChem: 135626677
  ChEBI: 191940
  LigandBox: D09951
